Vmn1r4 (MGI:MGI:2159457)
GO-CAM causal activity model. Organism: Mus musculus.

Annotated activities:
- Vmn1r4 acts causally upstream of or within response to pheromone [PMID 11802169]
- Vmn1r4 has pheromone binding [PMID 11802169]
- Vmn1r4 has pheromone receptor activity [PMID 11802169]
Other statements:
- Vmn1r4 (located in plasma membrane) [PMID 11802169]